Caption: Schematic diagram of a hypothetical modelLncRNA RP11-439C15.4 expression positively correlates with HCC patient prognosis. Mechanistically, RP11-439C15.4 interacts with DHX9—an RNA helicase implicated in HCC progression and drug resistance—promoting its ubiquitination and subsequent degradation via the ubiquitin-proteasome pathway. Consequently, elevated RP11-439C15.4 levels suppress HCC cell growth, migration, and invasion while enhancing sorafenib sensitivity, whereas reduced levels accelerate malignant progression
Paper: RP11-439C15.4 inhibits the malignant progression of hepatocellular carcinoma via binding to DHX9 and facilitating its degradation. Xuejiao Li, et al. Acta Biochim Biophys Sin (Shanghai). 2026 Feb 25;58(2). PMC12900741, F0
Pathway figure: RP11-439C15.4 inhibits the malignant progression of hepatocellular carcinoma via binding to DHX9 and facilitating its degradation
